SynGO synapse annotation of Ctnnb1
GO-CAM causal activity model. Organism: Mus musculus.
Rationale: The paper examines the localization of alphaN-Catenin and Beta-Catenin using pre-embedding immunogold labeling for electron micropscopy. Catenins are cytoplasmatic proteins that bind the Cadherin family of transmembrane proteins. Figure 3: localization in the adult cerebellar nucleus. 3D: Immunogold staining for beta-catenin, showing clusters of beta-catenin localized at the synaptic junctions nearby both the pre- the postsynaptic plasma membranes. The clusters appear to be located at the rim of transmitter release zones and are partially associated with synaptic vesicle clusters. Figure 4D: analysis at the cerebral cortex: in axo-spinous synapses (Fig. 4D), the immunolabeling was bordering the release sites and associated with vesicle culsters. The above findings suggest both a pre- and postsynaptic localization for beta-Catenin, with a large portion of the signal localized at the rims of the postsynaptic membrane. *Antibody: 'To detect beta-catenin, we used mouse mAb 5H10 or rabbit polyclonal antibodies (Shibamoto et al., 1995).'. Experimental description: 'Animals: ICR mice and newly hatched chickens were used'
Gene products: Ctnnb1

Annotated activities:
1. activity of Ctnnb1 [electron microscopy, immunodetection assay: PMID 8909549]
   occurs in: postsynaptic density, intracellular component (part of cerebral cortex) [PMID 8909549]
2. activity of Ctnnb1 [electron microscopy, immunodetection assay: PMID 8909549]
   occurs in: postsynaptic density, intracellular component (part of cerebellum) [PMID 8909549]